Synechococcus elongatus PCC 7942: enzymatic reactions outside pathways, EC 6.1

Source: SynelCyc

Reactions:
- carbamoyl phosphate + a HypE [NiFe]-hydrogenase maturation protein + ATP + H2O <=> a [HypE hydrogenase maturation protein]-S-carbamoyl-L-cysteine + AMP + diphosphate + phosphate (EC 6.1.2; RXN0-6435)
   enzyme: (NiFe) hydrogenase maturation protein HypF, encoded by hypF (SYNPCC7942_2551)
- H+ + a tRNAsec + L-serine + ATP => an L-seryl-[tRNAsec] + diphosphate + AMP (EC 6.1.1.11; RXN0-2161)
   enzyme: seryl-tRNA synthetase, encoded by serS (SYNPCC7942_0449); located in cytosol
